MNXR199893: UDP-3-O-(3-hydroxymyristoyl)glucosamine N-acyltransferase

Reaction: UDP-2-N-[(3R)-3-hydroxytetradecanoyl]-3-O-[(3R)-3-hydroxydodecanoyl]-alpha-D-glucosamine + H(+) + a soluble [acyl-carrier protein] = UDP-3-O-[(3R)-3-hydroxydodecanoyl]-alpha-D-glucosamine + O-(S-3R-hydroxytetradecanoylpantetheine-4'-phosphoryl)-L-serine residue
Mass and charge balanced.
Compounds:
- UDP-2-N-[(3R)-3-hydroxytetradecanoyl]-3-O-[(3R)-3-hydroxydodecanoyl]-alpha-D-glucosamine (MNXM1559798; metacycM:CPD-25703), C41H71N3O20P2, charge -2, SMILES CCCCCCCCCCC[C@@H](O)CC(=O)N[C@H]1[C@@H](OP(=O)([O-])OP(=O)([O-])OC[C@H]2O[C@@H](N3C=CC(=O)NC3=O)[C@H](O)[C@@H]2O)O[C@H](CO)[C@@H](O)[C@@H]1OC(=O)C[C@H](O)CCCCCCCCC
- H(+) (MNXM1; mnx:PROTON), H, charge 1, SMILES [H+]
- a soluble [acyl-carrier protein] (MNXM740695; metacycM:ACP), C14H25N3O8PS*2, charge -1, SMILES [*]N[C@@H](COP(=O)([O-])OCC(C)(C)[C@@H](O)C(=O)NCCC(=O)NCCS)C([*])=O
- UDP-3-O-[(3R)-3-hydroxydodecanoyl]-alpha-D-glucosamine (MNXM1559799; metacycM:CPD-25704), C27H46N3O18P2, charge -1, SMILES CCCCCCCCC[C@@H](O)CC(=O)O[C@@H]1[C@@H]([NH3+])[C@@H](OP(=O)([O-])OP(=O)([O-])OC[C@H]2O[C@@H](N3C=CC(=O)NC3=O)[C@H](O)[C@@H]2O)O[C@H](CO)[C@H]1O
- O-(S-3R-hydroxytetradecanoylpantetheine-4'-phosphoryl)-L-serine residue (MNXM728566; chebi:78474), C28H51N3O10PS*2, charge -1, SMILES [*]N[C@@H](COP(=O)([O-])OCC(C)(C)[C@@H](O)C(=O)NCCC(=O)NCCSC(=O)C[C@H](O)CCCCCCCCCCC)C([*])=O
EC numbers: 2.3.1.191 (UDP-3-O-(3-hydroxymyristoyl)glucosamine N-acyltransferase)

The same reaction in each source database:
- MetaCyc RXN-23221: a (3R)-3-hydroxytetradecanoyl-[acp] + UDP-3-O-[(3R)-3-hydroxydodecanoyl]-alpha-D-glucosamine => UDP-2-N-[(3R)-3-hydroxytetradecanoyl]-3-O-[(3R)-3-hydroxydodecanoyl]-alpha-D-glucosamine + a soluble [acyl-carrier protein] + H+
